CPD-18282 (cpd37045) in ModelSEED biochemistry

formula C33H52N3O10PR2S, charge 0; SMILES *[NH2+][C@@H](COP(=O)([O-])OCC(C)(C)[C@@H](O)C(=O)NCCC(=O)NCCSC(=O)CC(=O)/C=C/[C@@H](C)C[C@@H](C)C/C=C/C=C/C(C)=C/C)C(*)=O

MetaCyc CPD-18282

Formed in:
- 3 S-Adenosyl-L-methionine + Acetyl-CoA + 12 H+ + 7 Malonyl-CoA + ACP + 8 NADH-P-OR-NOP <=> 6 H2O + 8 CoA + 7 CO2 + 3 S-Adenosyl-homocysteine + 8 NAD-P-OR-NOP + CPD-18282 (rxn43054)
Consumed in:
- ATP + (2S,4S)-4-amino-2-hydroxy-2-methylpentanedioic acid + CPD-18282 <=> PPi + AMP + H+ + ACP + 3-[(2R)-3,5-dioxo-4-[(2E.4S,6S,8E,10E,12E)-4,6,12-trimethyltetradeca-2,8,10,12-tetraenoyl]pyrrolidin-2-yl]-2-hydroxy-2-methylpropanoate (rxn45722)